A drug

[Properties]
Formula: C32H55N9O10
Exact mass: 725.4072
Mol weight: 725.83

[Efficacy]
Anti-inflammatory

This drug is Larazotide (USAN/INN).
KEGG drug D09351

[Comment]
Treatment of inflammatory and autoimmune diseases
Chemical structure group: DG02225

[Cross-references]
CAS: 258818-34-7
PubChem: 96026031
ChEBI: 177799
LigandBox: D09351
